Tetradecanoylphorbol Acetate (part 8 of 18)
Homo sapiens, Comparative Toxicogenomics Database, MeSH D013755

- bisindolylmaleimide inhibits the reaction [Tetradecanoylphorbol Acetate results in increased phosphorylation of and results in increased activity of MAPK1 protein] (PMID 12761878)
- cordycepin inhibits the reaction [Tetradecanoylphorbol Acetate results in increased phosphorylation of MAPK1 protein] (PMID 20043135)
- CRT 0066101 inhibits the reaction [Tetradecanoylphorbol Acetate results in increased phosphorylation of MAPK1 protein] (PMID 37562720)
- Dexamethasone inhibits the reaction [Tetradecanoylphorbol Acetate results in increased phosphorylation of MAPK1 protein] (PMID 30696844)
- diphenyleneiodonium inhibits the reaction [Tetradecanoylphorbol Acetate results in increased phosphorylation of MAPK1 protein] (PMID 15978937, 19804834)
- Fulvestrant inhibits the reaction [[Tetradecanoylphorbol Acetate co-treated with bisphenol A] results in increased phosphorylation of MAPK1 protein] (PMID 25128825)
- Glucosamine analog inhibits the reaction [Tetradecanoylphorbol Acetate results in increased expression of MAPK1 protein] (PMID 19375915)
- glycitein inhibits the reaction [Tetradecanoylphorbol Acetate results in increased phosphorylation of MAPK1 protein] (PMID 20188714)
- Go 6976 inhibits the reaction [Tetradecanoylphorbol Acetate results in increased phosphorylation of MAPK1 protein] (PMID 20152819, 21354279)
- [Ionomycin co-treated with Tetradecanoylphorbol Acetate] results in increased phosphorylation of MAPK1 protein (PMID 23775084)
- mangiferin inhibits the reaction [Tetradecanoylphorbol Acetate results in increased phosphorylation of MAPK1 protein] (PMID 22465218)
- MAPK1 protein promotes the reaction [Tetradecanoylphorbol Acetate results in increased expression of PTGS2 protein] (PMID 17767925)
- Melitten inhibits the reaction [Tetradecanoylphorbol Acetate results in increased phosphorylation of and results in increased activity of MAPK1 protein] (PMID 20082219)
- Metformin inhibits the reaction [Tetradecanoylphorbol Acetate results in increased phosphorylation of MAPK1 protein] (PMID 20590612)
- naringenin inhibits the reaction [Tetradecanoylphorbol Acetate results in increased phosphorylation of MAPK1 protein] (PMID 25866363)
- Okadaic Acid promotes the reaction [[Ionomycin co-treated with Tetradecanoylphorbol Acetate] results in increased phosphorylation of MAPK1 protein] (PMID 23775084)
- PIN1 protein promotes the reaction [Tetradecanoylphorbol Acetate results in increased phosphorylation of MAPK1 protein] (PMID 20479004)
- piperine inhibits the reaction [Tetradecanoylphorbol Acetate results in increased phosphorylation of MAPK1 protein] (PMID 21354279)
- Plant Extracts inhibits the reaction [Tetradecanoylphorbol Acetate results in increased phosphorylation of MAPK1 protein] (PMID 30259628, 32519806)
- PLD2 protein promotes the reaction [[Tetradecanoylphorbol Acetate co-treated with Ionomycin] results in increased phosphorylation of and results in increased activity of MAPK1 protein] (PMID 18423386)
- PPP2CA protein affects the reaction [[Ionomycin co-treated with Tetradecanoylphorbol Acetate] results in increased phosphorylation of MAPK1 protein] (PMID 23775084)
- PPP2CB protein affects the reaction [[Ionomycin co-treated with Tetradecanoylphorbol Acetate] results in increased phosphorylation of MAPK1 protein] (PMID 23775084)
- pterostilbene inhibits the reaction [Tetradecanoylphorbol Acetate results in increased phosphorylation of MAPK1 protein] (PMID 19447859)
- pyrrolidine dithiocarbamic acid promotes the reaction [[Tetradecanoylphorbol Acetate co-treated with Ionomycin] results in increased phosphorylation of MAPK1 protein] (PMID 15477007)
- Quercetin inhibits the reaction [Tetradecanoylphorbol Acetate results in increased phosphorylation of MAPK1 protein] (PMID 18628248)
- Reactive Oxygen Species affects the reaction [Tetradecanoylphorbol Acetate results in increased phosphorylation of MAPK1 protein] (PMID 19804834)
- Resveratrol inhibits the reaction [[Tetradecanoylphorbol Acetate co-treated with Calcimycin] results in increased phosphorylation of MAPK1 protein] (PMID 19416633)
- Resveratrol inhibits the reaction [Tetradecanoylphorbol Acetate results in increased phosphorylation of and results in increased activity of MAPK1 protein] (PMID 14739659)
- Resveratrol inhibits the reaction [Tetradecanoylphorbol Acetate results in increased phosphorylation of MAPK1 protein] (PMID 18647594)
- [Resveratrol results in decreased activity of MAPK1 protein] inhibits the reaction [Tetradecanoylphorbol Acetate results in increased phosphorylation of and results in increased activity of MAPK3 protein] (PMID 14739659)
- rottlerin inhibits the reaction [Tetradecanoylphorbol Acetate results in increased phosphorylation of MAPK1 protein] (PMID 18628248, 20599481)
- [Tetradecanoylphorbol Acetate co-treated with bisphenol A] results in increased phosphorylation of MAPK1 protein (PMID 25128825)
- [Tetradecanoylphorbol Acetate co-treated with Calcimycin] results in increased phosphorylation of MAPK1 protein (PMID 19416633)
- [Tetradecanoylphorbol Acetate co-treated with Ionomycin] results in increased phosphorylation of and results in increased activity of MAPK1 protein (PMID 18423386)
- [Tetradecanoylphorbol Acetate co-treated with Ionomycin] results in increased phosphorylation of MAPK1 protein (PMID 15477007, 23134680)
- [Tetradecanoylphorbol Acetate co-treated with Plant Preparations] results in increased phosphorylation of MAPK1 protein (PMID 12115659)
- Tetradecanoylphorbol Acetate inhibits the reaction [Acrylonitrile results in increased phosphorylation of MAPK1 protein] (PMID 17080406)
- Tetradecanoylphorbol Acetate inhibits the reaction [Glucose deficiency results in increased activity of MAPK1 protein] (PMID 17309078)
- Tetradecanoylphorbol Acetate inhibits the reaction [lead acetate results in increased phosphorylation of and results in increased activity of MAPK1 protein] (PMID 11861786)
- Tetradecanoylphorbol Acetate inhibits the reaction [Resveratrol results in increased phosphorylation of and results in increased activity of and affects the localization of MAPK1 protein] (PMID 15542774)
- Tetradecanoylphorbol Acetate promotes the reaction [Cadmium Chloride results in increased phosphorylation of and results in increased activity of MAPK1 protein] (PMID 14610070)
- Tetradecanoylphorbol Acetate promotes the reaction [Doxorubicin results in increased phosphorylation of and results in increased activity of MAPK1 protein] (PMID 14610070)
- Tetradecanoylphorbol Acetate promotes the reaction [Homocysteine results in increased phosphorylation of MAPK1 protein] (PMID 16251475)
- Tetradecanoylphorbol Acetate results in increased activity of and results in increased phosphorylation of MAPK1 protein (PMID 17114644)
- Tetradecanoylphorbol Acetate results in increased localization of and results in increased activity of MAPK1 protein (PMID 21375462)
- Tetradecanoylphorbol Acetate results in increased phosphorylation of and results in increased activity of MAPK1 protein (PMID 12761878, 14610070, 14739659)
- U 0126 inhibits the reaction [[Arsenic Trioxide co-treated with Tetradecanoylphorbol Acetate] results in increased phosphorylation of and results in increased activity of MAPK1 protein] (PMID 14610070)
- U 0126 inhibits the reaction [Tetradecanoylphorbol Acetate results in increased phosphorylation of MAPK1 protein] (PMID 25463304)
- W 7 inhibits the reaction [Tetradecanoylphorbol Acetate results in increased phosphorylation of MAPK1 protein] (PMID 20590612)
- withaferin A inhibits the reaction [Tetradecanoylphorbol Acetate results in increased phosphorylation of MAPK1 protein] (PMID 24632454)
- wogonin inhibits the reaction [Tetradecanoylphorbol Acetate results in increased phosphorylation of MAPK1 protein] (PMID 21295103)
- SB 203580 inhibits the reaction [Tetradecanoylphorbol Acetate promotes the reaction [Arsenic Trioxide results in increased phosphorylation of and results in increased activity of MAPK14 protein]] (PMID 14610070)
- Tetradecanoylphorbol Acetate inhibits the reaction [Glucose deficiency results in increased activity of MAPK14 protein] (PMID 17309078)
- Tetradecanoylphorbol Acetate promotes the reaction [Arsenic Trioxide results in increased phosphorylation of and results in increased activity of MAPK14 protein] (PMID 14610070)
- 1,2-bis(2-aminophenoxy)ethane N,N,N',N'-tetraacetic acid acetoxymethyl ester inhibits the reaction [Tetradecanoylphorbol Acetate results in increased phosphorylation of MAPK3 protein] (PMID 20590612)
- 2-(2-amino-3-methoxyphenyl)-4H-1-benzopyran-4-one inhibits the reaction [[Arsenic Trioxide co-treated with Tetradecanoylphorbol Acetate] results in increased phosphorylation of and results in increased activity of MAPK3 protein] (PMID 14610070)
- 2-(2-amino-3-methoxyphenyl)-4H-1-benzopyran-4-one inhibits the reaction [[Tetradecanoylphorbol Acetate co-treated with Calcimycin] results in increased phosphorylation of MAPK3 protein] (PMID 19416633)
- 2-(2-amino-3-methoxyphenyl)-4H-1-benzopyran-4-one inhibits the reaction [Tetradecanoylphorbol Acetate results in increased activity of MAPK3 protein] (PMID 9545260)
- 2-(2-amino-3-methoxyphenyl)-4H-1-benzopyran-4-one inhibits the reaction [Tetradecanoylphorbol Acetate results in increased phosphorylation of and results in increased activity of MAPK3 protein] (PMID 16091123)
- 2-(2-amino-3-methoxyphenyl)-4H-1-benzopyran-4-one inhibits the reaction [Tetradecanoylphorbol Acetate results in increased phosphorylation of MAPK3 protein] (PMID 12781867, 18628248, 19945525)
- 2-(2-chloro-4-iodophenylamino)-N-cyclopropylmethoxy-3,4-difluorobenzamide inhibits the reaction [Tetradecanoylphorbol Acetate results in increased activity of MAPK3 protein] (PMID 11728381)
- 3-caffeoyl-4-dihydrocaffeoylquinic acid inhibits the reaction [Tetradecanoylphorbol Acetate results in increased phosphorylation of MAPK3 protein] (PMID 20599481)
- 5,7-dihydroxy-6-methoxy-2-phenylchromen-4-one inhibits the reaction [Tetradecanoylphorbol Acetate results in increased phosphorylation of MAPK3 protein] (PMID 22245252)
- Acetylcysteine inhibits the reaction [Tetradecanoylphorbol Acetate results in increased phosphorylation of MAPK3 protein] (PMID 15978937)
- antroquinonol inhibits the reaction [Tetradecanoylphorbol Acetate results in increased phosphorylation of MAPK3 protein] (PMID 25656647)
- [Arsenic Trioxide co-treated with Tetradecanoylphorbol Acetate] results in increased phosphorylation of and results in increased activity of MAPK3 protein (PMID 14610070)
- Arsenic Trioxide inhibits the reaction [Tetradecanoylphorbol Acetate results in increased phosphorylation of MAPK3 protein] (PMID 23253724)
- artenimol inhibits the reaction [Tetradecanoylphorbol Acetate results in increased phosphorylation of MAPK3 protein] (PMID 20152819)
- ascofuranone inhibits the reaction [Tetradecanoylphorbol Acetate results in increased activity of and results in increased phosphorylation of MAPK3 protein] (PMID 17114644)
- bathocuproine sulfonate inhibits the reaction [pyrrolidine dithiocarbamic acid promotes the reaction [[Tetradecanoylphorbol Acetate co-treated with Ionomycin] results in increased phosphorylation of MAPK3 protein]] (PMID 15477007)
- Bee Venoms promotes the reaction [Tetradecanoylphorbol Acetate results in increased phosphorylation of and results in increased activity of MAPK3 protein] (PMID 19969058)
- Benzofurans analog inhibits the reaction [Tetradecanoylphorbol Acetate results in increased phosphorylation of MAPK3 protein] (PMID 30696844)
- bisindolylmaleimide I inhibits the reaction [[Arsenic Trioxide co-treated with Tetradecanoylphorbol Acetate] results in increased phosphorylation of and results in increased activity of MAPK3 protein] (PMID 14610070)
- bisindolylmaleimide I inhibits the reaction [Tetradecanoylphorbol Acetate results in increased phosphorylation of and results in increased activity of MAPK3 protein] (PMID 23288142)
- bisindolylmaleimide I inhibits the reaction [Tetradecanoylphorbol Acetate results in increased phosphorylation of MAPK3 protein] (PMID 18628248)
- bisindolylmaleimide inhibits the reaction [Tetradecanoylphorbol Acetate results in increased phosphorylation of and results in increased activity of MAPK3 protein] (PMID 12761878)
- cordycepin inhibits the reaction [Tetradecanoylphorbol Acetate results in increased phosphorylation of MAPK3 protein] (PMID 20043135)
- CRT 0066101 inhibits the reaction [Tetradecanoylphorbol Acetate results in increased phosphorylation of MAPK3 protein] (PMID 37562720)
- Dexamethasone inhibits the reaction [Tetradecanoylphorbol Acetate results in increased phosphorylation of MAPK3 protein] (PMID 30696844)
- diphenyleneiodonium inhibits the reaction [Tetradecanoylphorbol Acetate results in increased phosphorylation of MAPK3 protein] (PMID 15978937, 19804834)
- Docosahexaenoic Acids inhibits the reaction [Tetradecanoylphorbol Acetate results in increased phosphorylation of and results in increased activity of MAPK3 protein] (PMID 23288142)
- Fulvestrant inhibits the reaction [[Tetradecanoylphorbol Acetate co-treated with bisphenol A] results in increased phosphorylation of MAPK3 protein] (PMID 25128825)
- Glucosamine analog inhibits the reaction [Tetradecanoylphorbol Acetate results in increased expression of MAPK3 protein] (PMID 19375915)
- glycitein inhibits the reaction [Tetradecanoylphorbol Acetate results in increased phosphorylation of MAPK3 protein] (PMID 20188714)
- Go 6976 inhibits the reaction [Tetradecanoylphorbol Acetate results in increased phosphorylation of MAPK3 protein] (PMID 20152819, 21354279)
- [Ionomycin co-treated with Tetradecanoylphorbol Acetate] results in increased phosphorylation of MAPK3 protein (PMID 23775084)
- Linoleic Acid inhibits the reaction [Tetradecanoylphorbol Acetate results in increased phosphorylation of and results in increased activity of MAPK3 protein] (PMID 23288142)
- mangiferin inhibits the reaction [Tetradecanoylphorbol Acetate results in increased phosphorylation of MAPK3 protein] (PMID 22465218)
- MAPK3 protein promotes the reaction [Tetradecanoylphorbol Acetate results in increased expression of PTGS2 protein] (PMID 17767925)
- Melitten inhibits the reaction [Tetradecanoylphorbol Acetate results in increased phosphorylation of and results in increased activity of MAPK3 protein] (PMID 20082219)
- Metformin inhibits the reaction [Tetradecanoylphorbol Acetate results in increased phosphorylation of MAPK3 protein] (PMID 20590612)
- naringenin inhibits the reaction [Tetradecanoylphorbol Acetate results in increased phosphorylation of MAPK3 protein] (PMID 25866363)
- Okadaic Acid promotes the reaction [[Ionomycin co-treated with Tetradecanoylphorbol Acetate] results in increased phosphorylation of MAPK3 protein] (PMID 23775084)
- PIN1 protein promotes the reaction [Tetradecanoylphorbol Acetate results in increased phosphorylation of MAPK3 protein] (PMID 20479004)
- piperine inhibits the reaction [Tetradecanoylphorbol Acetate results in increased phosphorylation of MAPK3 protein] (PMID 21354279)
- Plant Extracts inhibits the reaction [Tetradecanoylphorbol Acetate results in increased phosphorylation of MAPK3 protein] (PMID 30259628, 32519806)
- PLD2 protein promotes the reaction [[Tetradecanoylphorbol Acetate co-treated with Ionomycin] results in increased phosphorylation of and results in increased activity of MAPK3 protein] (PMID 18423386)
- PPP2CA protein affects the reaction [[Ionomycin co-treated with Tetradecanoylphorbol Acetate] results in increased phosphorylation of MAPK3 protein] (PMID 23775084)
- PPP2CB protein affects the reaction [[Ionomycin co-treated with Tetradecanoylphorbol Acetate] results in increased phosphorylation of MAPK3 protein] (PMID 23775084)
- pterostilbene inhibits the reaction [Tetradecanoylphorbol Acetate results in increased phosphorylation of MAPK3 protein] (PMID 19447859)
- pyrrolidine dithiocarbamic acid promotes the reaction [[Tetradecanoylphorbol Acetate co-treated with Ionomycin] results in increased phosphorylation of MAPK3 protein] (PMID 15477007)
- Quercetin inhibits the reaction [Tetradecanoylphorbol Acetate results in increased phosphorylation of MAPK3 protein] (PMID 18628248)
- Reactive Oxygen Species affects the reaction [Tetradecanoylphorbol Acetate results in increased phosphorylation of MAPK3 protein] (PMID 19804834)
- Resveratrol inhibits the reaction [[Tetradecanoylphorbol Acetate co-treated with Calcimycin] results in increased phosphorylation of MAPK3 protein] (PMID 19416633)
- Resveratrol inhibits the reaction [Tetradecanoylphorbol Acetate results in increased phosphorylation of and results in increased activity of MAPK3 protein] (PMID 14739659)
- Resveratrol inhibits the reaction [Tetradecanoylphorbol Acetate results in increased phosphorylation of MAPK3 protein] (PMID 18647594)
- [Resveratrol results in decreased activity of MAPK3 protein] inhibits the reaction [Tetradecanoylphorbol Acetate results in increased phosphorylation of and results in increased activity of MAPK3 protein] (PMID 14739659)
- rottlerin inhibits the reaction [Tetradecanoylphorbol Acetate results in increased phosphorylation of MAPK3 protein] (PMID 18628248, 20599481)
- [Tetradecanoylphorbol Acetate co-treated with bisphenol A] results in increased phosphorylation of MAPK3 protein (PMID 25128825)
- [Tetradecanoylphorbol Acetate co-treated with Calcimycin] results in increased phosphorylation of MAPK3 protein (PMID 19416633)
- [Tetradecanoylphorbol Acetate co-treated with Ionomycin] results in increased phosphorylation of and results in increased activity of MAPK3 protein (PMID 18423386)
- [Tetradecanoylphorbol Acetate co-treated with Ionomycin] results in increased phosphorylation of MAPK3 protein (PMID 15477007, 23134680)
- [Tetradecanoylphorbol Acetate co-treated with Plant Preparations] results in increased phosphorylation of MAPK3 protein (PMID 12115659)
- Tetradecanoylphorbol Acetate inhibits the reaction [Acrylonitrile results in increased phosphorylation of MAPK3 protein] (PMID 17080406)
- Tetradecanoylphorbol Acetate inhibits the reaction [Glucose deficiency results in increased activity of MAPK3 protein] (PMID 17309078)
- Tetradecanoylphorbol Acetate inhibits the reaction [lead acetate results in increased phosphorylation of and results in increased activity of MAPK3 protein] (PMID 11861786)
- Tetradecanoylphorbol Acetate inhibits the reaction [Resveratrol results in increased phosphorylation of and results in increased activity of and affects the localization of MAPK3 protein] (PMID 15542774)
- Tetradecanoylphorbol Acetate promotes the reaction [Cadmium Chloride results in increased phosphorylation of and results in increased activity of MAPK3 protein] (PMID 14610070)
- Tetradecanoylphorbol Acetate promotes the reaction [Doxorubicin results in increased phosphorylation of and results in increased activity of MAPK3 protein] (PMID 14610070)
- Tetradecanoylphorbol Acetate promotes the reaction [Homocysteine results in increased phosphorylation of MAPK3 protein] (PMID 16251475)
- Tetradecanoylphorbol Acetate results in increased activity of and results in increased phosphorylation of MAPK3 protein (PMID 17114644)
- Tetradecanoylphorbol Acetate results in increased localization of and results in increased activity of MAPK3 protein (PMID 21375462)
- Tetradecanoylphorbol Acetate results in increased phosphorylation of and results in increased activity of MAPK3 protein (PMID 12761878, 14610070, 14739659)
- U 0126 inhibits the reaction [[Arsenic Trioxide co-treated with Tetradecanoylphorbol Acetate] results in increased phosphorylation of and results in increased activity of MAPK3 protein] (PMID 14610070)
- U 0126 inhibits the reaction [Tetradecanoylphorbol Acetate results in increased phosphorylation of MAPK3 protein] (PMID 25463304)
- W 7 inhibits the reaction [Tetradecanoylphorbol Acetate results in increased phosphorylation of MAPK3 protein] (PMID 20590612)
- withaferin A inhibits the reaction [Tetradecanoylphorbol Acetate results in increased phosphorylation of MAPK3 protein] (PMID 24632454)
- wogonin inhibits the reaction [Tetradecanoylphorbol Acetate results in increased phosphorylation of MAPK3 protein] (PMID 21295103)
- Amiodarone inhibits the reaction [[Ionomycin co-treated with Tetradecanoylphorbol Acetate] results in increased phosphorylation of MAPK8 protein] (PMID 25073960)
- fulvic acid inhibits the reaction [[Tetradecanoylphorbol Acetate co-treated with Calcimycin] results in increased expression of MAPK8 mRNA] (PMID 21331654)
- [Ionomycin co-treated with Tetradecanoylphorbol Acetate] results in increased phosphorylation of MAPK8 protein (PMID 25073960)
- Luteolin analog inhibits the reaction [Tetradecanoylphorbol Acetate results in increased phosphorylation of MAPK8 protein] (PMID 30133131)
- pterostilbene inhibits the reaction [Tetradecanoylphorbol Acetate results in increased phosphorylation of MAPK8 protein] (PMID 19447859)
- pyrazolanthrone inhibits the reaction [Tetradecanoylphorbol Acetate promotes the reaction [Arsenic Trioxide results in increased phosphorylation of and results in increased activity of MAPK8 protein]] (PMID 14610070)
- rottlerin inhibits the reaction [Tetradecanoylphorbol Acetate results in increased phosphorylation of MAPK8 protein] (PMID 20599481)
- [Tetradecanoylphorbol Acetate co-treated with Calcimycin] results in increased expression of MAPK8 mRNA (PMID 21331654)
- Tetradecanoylphorbol Acetate promotes the reaction [Arsenic Trioxide results in increased phosphorylation of and results in increased activity of MAPK8 protein] (PMID 14610070)
- Luteolin analog inhibits the reaction [Tetradecanoylphorbol Acetate results in increased phosphorylation of MAPK9 protein] (PMID 30133131)
- Manganese promotes the reaction [Tetradecanoylphorbol Acetate results in increased phosphorylation of MAPK9 protein] (PMID 22561169)
- pterostilbene inhibits the reaction [Tetradecanoylphorbol Acetate results in increased phosphorylation of MAPK9 protein] (PMID 19447859)
- rottlerin inhibits the reaction [Tetradecanoylphorbol Acetate results in increased phosphorylation of MAPK9 protein] (PMID 20599481)
- [Dibutyl Phthalate co-treated with Tetradecanoylphorbol Acetate] results in decreased expression of MARK1 protein (PMID 30218697)
- [Dibutyl Phthalate co-treated with Tetradecanoylphorbol Acetate] results in decreased expression of MARK2 protein (PMID 30218697)
- [Dibutyl Phthalate co-treated with Tetradecanoylphorbol Acetate] results in decreased expression of MARK3 protein (PMID 30218697)
- [Zinc co-treated with Tetradecanoylphorbol Acetate] affects the expression of MBL2 mRNA (PMID 16979875)
- [Zinc co-treated with Tetradecanoylphorbol Acetate] affects the expression of MEOX2 mRNA (PMID 16979875)
- MGMT protein results in decreased susceptibility to [Methylnitrosourea co-treated with 9,10-Dimethyl-1,2-benzanthracene co-treated with Tetradecanoylphorbol Acetate] (PMID 12663516)
- [Lipopolysaccharides co-treated with Tetradecanoylphorbol Acetate] results in decreased expression of MIF mRNA (PMID 9122163)
- N-((2-(hydroxyaminocarbonyl)methyl)-4-methylpentanoyl)-3-(2'-naphthyl)alanylalanine, 2-aminoethylamide inhibits the reaction [Tetradecanoylphorbol Acetate inhibits the reaction [MIF protein binds to Heparan Sulfate Proteoglycans]] (PMID 26852939)
- Tetradecanoylphorbol Acetate inhibits the reaction [MIF protein binds to Heparan Sulfate Proteoglycans] (PMID 26852939)
- hydroquinone promotes the reaction [Tetradecanoylphorbol Acetate results in increased expression of MIR146A mRNA] (PMID 30090394)
- MIR146A mRNA affects the reaction [hydroquinone promotes the reaction [Tetradecanoylphorbol Acetate results in decreased expression of TRAF6 protein]] (PMID 30090394)
- MIR146A mRNA affects the reaction [Tetradecanoylphorbol Acetate results in decreased phosphorylation of NFKBIA protein] (PMID 30090394)
- [2-(2-amino-3-methoxyphenyl)-4H-1-benzopyran-4-one co-treated with SB 203580] inhibits the reaction [Tetradecanoylphorbol Acetate results in increased phosphorylation of MKNK1 protein] (PMID 12781867)
- 2-(2-amino-3-methoxyphenyl)-4H-1-benzopyran-4-one inhibits the reaction [Tetradecanoylphorbol Acetate results in increased activity of MKNK1 protein] (PMID 9545260)
- 2-(2-amino-3-methoxyphenyl)-4H-1-benzopyran-4-one inhibits the reaction [Tetradecanoylphorbol Acetate results in increased phosphorylation of MKNK1 protein] (PMID 12781867)
- 2-(2-amino-3-methoxyphenyl)-4H-1-benzopyran-4-one promotes the reaction [SB 203580 inhibits the reaction [Tetradecanoylphorbol Acetate results in increased activity of MKNK1 protein]] (PMID 9545260)
- SB 203580 inhibits the reaction [Tetradecanoylphorbol Acetate results in increased activity of MKNK1 protein] (PMID 9545260)
- SB 203580 promotes the reaction [2-(2-amino-3-methoxyphenyl)-4H-1-benzopyran-4-one inhibits the reaction [Tetradecanoylphorbol Acetate results in increased activity of MKNK1 protein]] (PMID 9545260)
- U 0126 inhibits the reaction [Tetradecanoylphorbol Acetate results in increased phosphorylation of MKNK1 protein] (PMID 12781867)
- Dexamethasone inhibits the reaction [Tetradecanoylphorbol Acetate results in increased expression of MMP1 mRNA] (PMID 20858459)
- Dihydrotestosterone inhibits the reaction [Tetradecanoylphorbol Acetate results in increased expression of MMP1 mRNA] (PMID 8798622)
- Metribolone inhibits the reaction [Tetradecanoylphorbol Acetate results in increased expression of MMP1 mRNA] (PMID 8798622)
- mibolerone inhibits the reaction [Tetradecanoylphorbol Acetate results in increased expression of MMP1 mRNA] (PMID 8798622)
- Peptides inhibits the reaction [Tetradecanoylphorbol Acetate results in increased expression of MMP1 mRNA] (PMID 20004183)
- Peptides inhibits the reaction [Tetradecanoylphorbol Acetate results in increased expression of MMP1 protein] (PMID 20004183)
- pyrazolanthrone inhibits the reaction [Tetradecanoylphorbol Acetate results in increased expression of MMP1 protein] (PMID 20004183)
- SB 203580 inhibits the reaction [Tetradecanoylphorbol Acetate results in increased expression of MMP1 protein] (PMID 20004183)
- Tretinoin inhibits the reaction [Tetradecanoylphorbol Acetate results in increased expression of MMP1 mRNA] (PMID 16176868)
- U 0126 inhibits the reaction [Tetradecanoylphorbol Acetate results in increased expression of MMP1 protein] (PMID 20004183)
- Glucosamine analog inhibits the reaction [Tetradecanoylphorbol Acetate results in increased expression of MMP13 mRNA] (PMID 19656660)
- Peptides inhibits the reaction [Tetradecanoylphorbol Acetate results in increased expression of MMP13 mRNA] (PMID 20004183)
- Peptides inhibits the reaction [Tetradecanoylphorbol Acetate results in increased expression of MMP13 protein] (PMID 20004183)
- pyrazolanthrone inhibits the reaction [Tetradecanoylphorbol Acetate results in increased expression of MMP13 protein] (PMID 20004183)
- SB 203580 inhibits the reaction [Tetradecanoylphorbol Acetate results in increased expression of MMP13 protein] (PMID 20004183)
- U 0126 inhibits the reaction [Tetradecanoylphorbol Acetate results in increased expression of MMP13 protein] (PMID 20004183)
- 3-caffeoyl-4-dihydrocaffeoylquinic acid inhibits the reaction [Tetradecanoylphorbol Acetate results in increased expression of MMP14 mRNA] (PMID 20599481)
- artenimol inhibits the reaction [Tetradecanoylphorbol Acetate results in increased expression of MMP14 mRNA] (PMID 20152819)
- artenimol inhibits the reaction [Tetradecanoylphorbol Acetate results in increased expression of MMP14 protein] (PMID 20152819)
- piperine inhibits the reaction [Tetradecanoylphorbol Acetate results in increased expression of MMP14 mRNA] (PMID 21354279)
- piperine inhibits the reaction [Tetradecanoylphorbol Acetate results in increased expression of MMP14 protein] (PMID 21354279)
- 3-caffeoyl-4-dihydrocaffeoylquinic acid inhibits the reaction [Tetradecanoylphorbol Acetate results in increased activity of MMP2 protein] (PMID 20599481)
- 3-caffeoyl-4-dihydrocaffeoylquinic acid inhibits the reaction [Tetradecanoylphorbol Acetate results in increased expression of MMP2 mRNA] (PMID 20599481)
- 3-caffeoyl-4-dihydrocaffeoylquinic acid inhibits the reaction [Tetradecanoylphorbol Acetate results in increased expression of MMP2 protein] (PMID 20599481)
- Arsenic Trioxide inhibits the reaction [Tetradecanoylphorbol Acetate results in increased secretion of MMP2 protein] (PMID 15962302)
- artenimol inhibits the reaction [Tetradecanoylphorbol Acetate results in increased activity of MMP2 protein] (PMID 20152819)
- artenimol inhibits the reaction [Tetradecanoylphorbol Acetate results in increased expression of MMP2 mRNA] (PMID 20152819)
- Beclomethasone inhibits the reaction [Tetradecanoylphorbol Acetate results in increased activity of MMP2 protein] (PMID 10455257)
- Dexamethasone inhibits the reaction [Tetradecanoylphorbol Acetate results in increased activity of MMP2 protein] (PMID 10455257)
- Doxycycline inhibits the reaction [Tetradecanoylphorbol Acetate results in increased expression of and results in increased activity of MMP2 protein] (PMID 19375915)
- Doxycycline inhibits the reaction [Tetradecanoylphorbol Acetate results in increased expression of MMP2 protein] (PMID 17498959)
- Glucosamine analog inhibits the reaction [Tetradecanoylphorbol Acetate results in increased expression of and results in increased activity of MMP2 protein] (PMID 19375915)
